Organism: Anaerocellum thermophilum DSM 6725
Source: RegPrecise 3
Regulator type: Transcription factor
Regulation mode: repressor
Size: 2 genes in 1 operons
Method: comparative genomics reconstruction; positions are relative to the first gene's start codon

Regulated operons:
- iolG3-iolI. Sites: CATTGTAATTGATTACACTA at -72 (score 5); ATATGTAATCAATTACACAA at -38 (score 6.1). Genes: iolG3 (Athe_0344): Myo-inositol 2-dehydrogenase (EC 1.1.1.18); iolI (Athe_0345): Inosose isomerase (EC 5.3.99.-).

Regulon: IolR regulon
Biological process: Inositol utilization
Regulator family: LacI
Regulator locus tag: Athe_0343
Regulog: IolR - Thermoanaerobacterales
